PODXL2: pathway-derived functional interactions
Reactome functional interaction network. Organism: Homo sapiens.

PODXL2 is acted on by [catalysis] TPST1, TPST2.